An enzyme

Reaction:
3-dehydro-L-gulonate = L-xylulose + CO2

Reactions in KEGG:
3-Dehydro-L-gulonate <=> L-Xylulose + CO2 (R01905)

Substrates:
3-dehydro-L-gulonate

Products:
L-xylulose; CO2

Pathways:
Pentose and glucuronate interconversions (map00040)
Metabolic pathways (map01100)

The enzyme described above: dehydro-L-gulonate decarboxylase
EC 4.1.1.34
Class: Lyases > Carbon-carbon lyases > Carboxy-lyases
Systematic name: 3-dehydro-L-gulonate carboxy-lyase (L-xylulose-forming)
Also called: keto-L-gulonate decarboxylase; 3-keto-L-gulonate decarboxylase; 3-dehydro-L-gulonate carboxy-lyase

Orthologs:
dehydro-L-gulonate decarboxylase (C11ORF54, BKGD, K28954): human BKGD

History:
EC 4.1.1.34 created 1965

References:
Smiley JD and Ashwell G. Purification and properties of beta-L-hydroxy acid dehydrogenase. II. Isolation of beta-keto-L-gluconic acid, an intermediate in L-xylulose biosynthesis. J Biol Chem 236:357-364 (1961)
